P-Coumaroyl-CoA Biosensor for Dynamic Regulation of Naringenin Biosynthesis in Saccharomyces cerevisiae
A p-Coumaroyl-CoA Biosensor for Dynamic Regulation of Naringenin Biosynthesis in Saccharomyces cerevisiae. Dany Liu, et al. ACS Synth Biol. 2022 Oct 21;11(10):3228-3238. PMC9594313, F1

Naringenin biosynthetic pathway and potential byproduct formation inS. cerevisiae. The conversion of p-coumaric acid to naringenin involves three enzymes, 4-coumarate:CoA ligase (4CL), chalcone synthase (CHS), and chalcone isomerase (CHI). The unspecific activity of an endogenous enoyl reductase (Tsc13) leads to reduction of p-coumaroyl-CoA to p-dihydrocoumaroyl-CoA, which results in the formation of two byproducts, phloretic acid and phloretin.
